Increased, foot detachment leads to Depletion, energy reserves
Key event relationship 1176, AOP-Wiki
Upstream event: Increased, foot detachment
Downstream event: Depletion, energy reserves

Part of:
- 5-hydroxytryptamine transporter (5-HTT; SERT) inhibition leading to population decline (AOP 97)